An enzyme

[Reaction]
  Man8GlcNAc2-[protein] (isomer 8A1,2,3B1,3) + H2O = Man7GlcNAc2-[protein] (isomer 7A1,2,3B3) + D-mannopyranose

[Substrates]
  Man8GlcNAc2-[protein] (isomer 8A1,2,3B1,3); H2O

[Products]
  Man7GlcNAc2-[protein] (isomer 7A1,2,3B3); D-mannopyranose

Name of this enzyme: endoplasmic reticulum Man8GlcNAc2 1,2-alpha-mannosidase
EC 3.2.1.210
Class: Hydrolases > Glycosylases > Glycosidases, i.e. enzymes that hydrolyse O- and S-glycosyl compounds
Systematic name: Man8GlcNAc2-[protein] 2-alpha-mannohydrolase (configuration-inverting)
Also called: MNL1 (gene name)

[Comment]
  In yeast this activity is catalysed by a dedicated enzyme that processes unfolded protein-bound Man8GlcNAc2 N-glycans within the endoplasmic reticulum to Man7GlcNAc2. The exposed alpha-1,6-linked mannose residue in the product enables the recognition by the YOS9 lectin, targeting the proteins for degradation. In mammalian cells this activity is part of the regular processing of N-glycosylated proteins, and is not associated with protein degradation. It is carried out by EC 3.2.1.113, Golgi mannosyl-oligosaccharide 1,2-alpha-mannosidase. The names of the isomers listed here are based on a nomenclature system proposed by Prien et al [5].

[Orthologs]
  endoplasmic reticulum Man8GlcNAc2 1,2-alpha-mannosidase (MNL1, K23979): budding yeast MNL1

[History]
  EC 3.2.1.210 created 2019

[References]
  Nakatsukasa K et al. Mnl1p, an alpha -mannosidase-like protein in yeast Saccharomyces cerevisiae, is required for endoplasmic reticulum-associated degradation of glycoproteins. J Biol Chem 276:8635-8 (2001) PMID:11254655
  Jakob CA et al. Htm1p, a mannosidase-like protein, is involved in glycoprotein degradation in yeast. EMBO Rep 2:423-30 (2001) PMID:11375935
  Quan EM et al. Defining the glycan destruction signal for endoplasmic reticulum-associated degradation. Mol Cell 32:870-7 (2008) PMID:19111666
  Clerc S et al. Htm1 protein generates the N-glycan signal for glycoprotein degradation in the endoplasmic reticulum. J Cell Biol 184:159-72 (2009) PMID:19124653
  Prien JM et al. The high mannose glycans from bovine ribonuclease B isomer characterization by ion trap MS. J Am Soc Mass Spectrom 20:539-56 (2009) PMID:19181540
  Chantret I et al. Endoplasmic reticulum-associated degradation (ERAD) and free oligosaccharide generation in Saccharomyces cerevisiae. J Biol Chem 286:41786-800 (2011) PMID:21979948
